Pathway figure: Development of a transdermal drug delivery system for DFO
Paper: Potential Applications of Nanomaterials and Technology for Diabetic Wound Healing. Que Bai, et al. Int J Nanomedicine. 2020;15:9717-9743. PMC7721306, F4

Caption: Development of a transdermal drug delivery system for DFO. (A) DFO patch is administered through transdermal drug delivery system into the dermis to perform its functions. (B) Functional diagram of DFO and its regulation in the HIF-1a signaling pathway.
